MNXR205516: reaction in the MetaNetX namespace

Reaction: 10 NADH (MNXM10) + 7 FADH2 (MNXM1105762) + No description (MNXM1581076) = 7 FAD (MNXM1364149) + (10Z,13Z,16Z)-docosatrienoyl-CoA (MNXM149266) + 10 CoA (MNXM727276) + 10 NAD(+) (MNXM8) + 10 H2O (WATER)
Not balanced or not checked.
Compounds:
- NADH (MNXM10; chebi:57945), C21H27N7O14P2, charge -2, SMILES NC(=O)C1=CN([C@@H]2O[C@H](COP(=O)([O-])OP(=O)([O-])OC[C@H]3O[C@@H](N4C=NC5=C4N=CN=C5N)[C@H](O)[C@@H]3O)[C@@H](O)[C@H]2O)C=CC1
- FADH2 (MNXM1105762; chebi:58307), C27H33N9O15P2, charge -2, SMILES CC1=CC2=C(C=C1C)N(C[C@H](O)[C@H](O)[C@H](O)COP(=O)([O-])OP(=O)([O-])OC[C@H]1O[C@@H](N3C=NC4=C3N=CN=C4N)[C@H](O)[C@@H]1O)C1=C(N2)C(=O)NC(=O)N1
- No description (MNXM1581076; vmhM:1accoa)
- FAD (MNXM1364149; chebi:57692), C27H33N9O15P2, charge 0, SMILES CC1=CC2=C(C=C1C)N(C[C@H](O)[C@H](O)[C@H](O)COP(=O)(O)OP(=O)(O)OC[C@H]1O[C@@H](N3C=NC4=C3N=CN=C4N)[C@H](O)[C@@H]1O)C1=NC(=O)NC(=O)C1=N2
- (10Z,13Z,16Z)-docosatrienoyl-CoA (MNXM149266; chebi:74423), C43H68N7O17P3S, charge -4, SMILES CCCCC/C=C\C/C=C\C/C=C\CCCCCCCCC(=O)SCCNC(=O)CCNC(=O)[C@H](O)C(C)(C)COP(=O)([O-])OP(=O)([O-])OC[C@H]1O[C@@H](N2C=NC3=C2N=CN=C3N)[C@H](O)[C@@H]1OP(=O)([O-])[O-]
- CoA (MNXM727276; chebi:57287), C21H32N7O16P3S, charge -4, SMILES CC(C)(COP(=O)([O-])OP(=O)([O-])OC[C@H]1O[C@@H](N2C=NC3=C2N=CN=C3N)[C@H](O)[C@@H]1OP(=O)([O-])[O-])[C@@H](O)C(=O)NCCC(=O)NCCS
- NAD(+) (MNXM8; chebi:57540), C21H26N7O14P2, charge -1, SMILES NC(=O)C1=CC=C[N+]([C@@H]2O[C@H](COP(=O)([O-])OP(=O)([O-])OC[C@H]3O[C@@H](N4C=NC5=C4N=CN=C5N)[C@H](O)[C@@H]3O)[C@@H](O)[C@H]2O)=C1
- H2O (WATER; mnx:WATER), H2O, charge 0, SMILES [H]O[H]

The same reaction in each source database:
- VMH HMR_3425: 10 Water + 10 Nicotinamide adenine dinucleotide + 10 Coenzyme A + 7 Flavin adenine dinucleotide oxidized + cis,cis,cis-10,13,16-docosatrienoyl-CoA => 10 h + 10 Nicotinamide adenine dinucleotide - reduced + 1accoa + 7 Flavin adenine dinucleotide reduced
